Paper: Exploring human disease using the Rat Genome Database. Mary Shimoyama, et al. Dis Model Mech. 2016 Oct 1;9(10):1089-1095. PMC5087824
Automatic matches of the figure's words to Homo sapiens gene names (unchecked): NPPA, REN, GPC3, MAPK13, SOD2, DRD2, KNTC1, CAV3, AR, SET, MAPK3, MYH7, MKI67, MAPK11, MAPK1, GPC1, RYR2, MAPK12, MAPK8, GNAI2, MAPK14, TNF, VEGFA, MAPK9, MAPK10
